Organisms with evidence: Pseudomonas putida, Antirrhinum majus, Arabidopsis thaliana, Paenibacillus sp. JJ-1b, Comamonas testosteroni CNB-1, Pseudomonas fluorescens, Pseudomonas sp. AP3, Escherichia coli str. K-12 substr. MG1655, Pseudomonas putida F1, Bordetella sp. 10d, Pseudomonas sp. CF600, Clostridium acetobutylicum ATCC 824, Salmonella enterica subsp. enterica serovar Typhimurium str. LT2, Chlamydomonas reinhardtii, Bilophila wadsworthia
Source: MetaCyc
The source copy stores no step order; order and directions below are inferred from shared metabolites.

Reactions in order:
1. toluene + 2 reduced ferredoxin [iron-sulfur] cluster + oxygen + 2 H+ => benzyl alcohol + 2 oxidized ferredoxin [iron-sulfur] cluster + H2O (EC 1.14.15.26)
   enzyme: toluene methyl-monooxygenase [Pseudomonas putida], encoded by ntnM (O52643)
   enzyme: toluene monooxygenase [Pseudomonas putida], encoded by xylM (P21395); located in membrane
2. benzyl alcohol + NAD+ <=> H+ + benzaldehyde + NADH (EC 1.1.1.90)
   enzyme: benzyl alcohol dehydrogenase [Pseudomonas putida], encoded by xylB (P39849); cofactors: Zn2+; inhibited by N-ethylmaleimide, NADH (noncompetitive)
3. benzaldehyde + H2O + NAD+ <=> benzoate + NADH + 2 H+ (EC 1.2.1.28)
   enzyme: benzaldehyde dehydrogenase, gene not recorded; inhibited by Cu2+
   enzyme: benzaldehyde dehydrogenase [Pseudomonas putida], encoded by ntnC (O52642), xylC (P43503)
   enzyme: benzaldehyde dehydrogenase, gene not recorded; inhibited by benzaldehyde
   enzyme: 4-hydroxybenzaldehyde dehydrogenase [Antirrhinum majus], encoded by BALDH
   enzyme: 4-hydroxybenzaldehyde dehydrogenase [Arabidopsis thaliana], encoded by AAO4
4. benzoate + NADH + H+ + oxygen => 3,5-cyclohexadiene-1,2-diol-1-carboxylate + NAD+ (EC 1.14.12.10)
   enzyme: benzoate 1,2-dioxygenase [Pseudomonas putida], encoded by xylY (P23100) + xylX (P23099) + xylZ (P23101)
   enzyme: benzoate,NADH:oxygen oxidoreductase (1,2-hydroxylating), gene not recorded (protein benzoate 1,2-dioxygenase hydroxylase β subunit + benzoate 1,2-dioxygenase hydroxylase α subunit + benzoate 1,2-dioxygenase electron transfer subunit); cofactors: a [2Fe-2S] iron-sulfur cluster, FAD
   enzyme: benzoate,NADH:oxygen oxidoreductase (1,2-hydroxylating), encoded by benC, benA, benB
5. 3,5-cyclohexadiene-1,2-diol-1-carboxylate + NAD+ => catechol + CO2 + NADH (EC 1.3.1.25)
   enzyme: 1,6-dihydroxycyclohexa-2,4-diene-1-carboxylate dehydrogenase [Pseudomonas putida], encoded by xylL (P23102)
   enzyme: 1,2-dihyroxy-3,5-cyclohexadiene-1-carboxylate dehydrogenase [Pseudomonas putida], encoded by xylL (P23102)
   enzyme: (1R,6S)-1,6-dihydroxycyclohexa-2,4-diene-1-carboxylate:NAD+ oxidoreductase (decarboxylating), encoded by benD (Q0KAB0)
6. catechol + oxygen => (2Z,4E)-2-hydroxy-6-oxohexa-2,4-dienoate + H+ (EC 1.13.11.2)
   enzyme: catechol dioxygenase, gene not recorded
   enzyme: catechol 2,3-dioxygenase, gene not recorded
   enzyme: catechol 2,3-dioxygenase [Pseudomonas putida], encoded by xylE (P06622); cofactors: Fe2+
7. (2Z,4E)-2-hydroxy-6-oxohexa-2,4-dienoate + H2O + NAD+ => (2Z,4E)-2-hydroxyhexa-2,4-dienedioate + NADH + 2 H+ (EC 1.2.1.85)
   enzyme: 2-hydroxymuconate 6-semialdehyde dehydrogenase, gene not recorded; inhibited by Zn2+, Hg2+, Cu2+, p-chloromercuribenzoate, N-ethylmaleimide, iodoacetate
   enzyme: 2-hydroxymuconate semialdehyde dehydrogenase [Pseudomonas putida], encoded by xylG (P23105)
   enzyme: 2-hydroxymuconate-6-semialdehyde dehydrogenase [Paenibacillus sp. JJ-1b], encoded by praB (C4TP02)
8. (2Z,4E)-2-hydroxyhexa-2,4-dienedioate <=> (3E)-2-oxohex-3-enedioate (EC 5.3.2.6)
   enzyme: 4-oxalocrotonate tautomerase [Paenibacillus sp. JJ-1b], encoded by praC (C4TP07)
   enzyme: 2-hydroxymuconate tautomerase [Comamonas testosteroni], encoded by cnbG (Q38M36)
   enzyme: 2-hydroxymuconate tautomerase [Pseudomonas putida], encoded by xylH (Q01468)
   enzyme: 4-oxalocrotonate tautomerase, gene not recorded (protein 4-oxalocrotonate tautomerase subunit); inhibited by tiron, 2-oxopent-4-enoate, p-chloromercuribenzoate, iodoacetate, 2-oxovalerate, Zn2+, Mg2+, oxaloacetate, Ca2+, Mn2+, K+
9. (3E)-2-oxohex-3-enedioate + H+ => (2Z)-2-hydroxypenta-2,4-dienoate + CO2 (EC 4.1.1.77)
   enzyme: 2-oxo-3-hexenedioate decarboxylase [Comamonas testosteroni], encoded by cnbF (Q38M37)
   enzyme: 2-oxo-3-hexenedioate decarboxylase [Pseudomonas putida], encoded by xylI (P49155)
   enzyme: 2-oxo-3-hexenedioate decarboxylase, gene not recorded; cofactors: Mg2+; inhibited by Fe2+, Mn2+, tiron, N-ethylmaleimide, iodoacetate, ferricyanide, p-chloromercuribenzoate, Co2+
   enzyme: 2-oxo-3-hexenedioate decarboxylase [Paenibacillus sp. JJ-1b], encoded by praD (C4TP06)
   enzyme: 2-oxo-3-hexenedioate decarboxylase [Pseudomonas fluorescens], encoded by nbaG (Q83V28)
   enzyme: 2-oxo-3-hexenedioate decarboxylase [Pseudomonas sp. AP3], encoded by amnE (Q9KWS3); cofactors: Mg2+, Mn2+; inhibited by Ag+, Fe2+, Fe3+, Cu2+
10. (2Z,4E)-2-hydroxy-6-oxohexa-2,4-dienoate + H2O => (2Z)-2-hydroxypenta-2,4-dienoate + formate + H+ (EC 3.7.1.9)
   enzyme: 2-hydroxymuconic semialdehyde hydrolase [Pseudomonas putida], encoded by xylF (P23106)
   follows step 6
11. (2Z)-2-hydroxypenta-2,4-dienoate + H2O => (S)-4-hydroxy-2-oxopentanoate (EC 4.2.1.80)
   enzyme: 2-oxopent-4-enoate hydratase, gene not recorded
   enzyme: 2-oxopent-4-enoate hydratase [Pseudomonas putida], encoded by xylJ (P23107), cmtF, todG
   enzyme: 2-oxopent-4-enoate hydratase [Escherichia coli], encoded by mhpD (b0350); cofactors: Mn2+; inhibited by oxalate; located in cytosol
   enzyme: 2-oxopent-4-enoate hydratase [Comamonas testosteroni], encoded by cnbE (Q38M38)
   enzyme: 2-oxopent-4-enoate hydratase, gene not recorded; cofactors: Mg2+; inhibited by Hg2+
   enzyme: 2-oxopent-4-enoate hydratase [Bordetella sp. 10d], encoded by ahdF
   follows step 9
12. (S)-4-hydroxy-2-oxopentanoate <=> acetaldehyde + pyruvate (EC 4.1.3.39)
   enzyme: 4-hydroxy-2-oxovalerate aldolase, gene not recorded
   enzyme: 4-hydroxy-2-oxovalerate aldolase [Pseudomonas putida], encoded by todH (Pput_2873), xylK (P51019), cmtG
   enzyme: 4-hydroxy-2-oxovalerate aldolase [Pseudomonas sp. CF600], encoded by dmpG (P51016); activated by Mn2+ (allosteric); inhibited by Zn2+ (allosteric), NADH
   enzyme: 4-hydroxy-2-oxovalerate aldolase [Escherichia coli], encoded by mhpE (b0352); located in cytosol
13. acetaldehyde + coenzyme A + NAD+ <=> acetyl-CoA + NADH + H+ (EC 1.2.1.10)
   enzyme: acylating aldehyde dehydrogenase [Pseudomonas putida], encoded by todI (Q51949)
   enzyme: acetaldehyde dehydrogenase [Clostridium acetobutylicum], encoded by adhE (CA_P0162)
   enzyme: acetaldehyde dehydrogenase [Escherichia coli], encoded by adhE (b1241); cofactors: Fe2+; activated by a thiol, 3-pyridinecarboxaldehyde adenine dinucleotide, NAD+; inhibited by AMP (competitive), guaiacol, ADP-D-ribose, benzaldehyde (competitive), AMP; located in cytosol
   enzyme: acetaldehyde dehydrogenase (acetylating) [Salmonella enterica], encoded by eutE (STM2463)
   enzyme: acetaldehyde dehydrogenase (acetylating) [Escherichia coli], encoded by mhpF (b0351); inhibited by acetaldehyde (competitive); located in cytosol
   enzyme: acetaldehyde dehydrogenase [Chlamydomonas reinhardtii], encoded by ADH1 (A8JI07); located in chloroplast
   enzyme: acetaldehyde dehydrogenase [Escherichia coli], encoded by eutE (b2455); located in cytosol
   enzyme: acetaldehyde dehydrogenase, gene not recorded
   enzyme: aldehyde dehydrogenase, gene not recorded
   enzyme: acetaldehyde dehydrogenase (acylating) [Pseudomonas sp. CF600], encoded by dmpF (Q52060)
   enzyme: acetaldehyde dehydrogenase (acetylating) [Bilophila wadsworthia], encoded by adhE (HMPREF0179_00640)
   enzyme: acetaldehyde dehydrogenase [Pseudomonas putida], encoded by cmtH

Genes (45): ntnM, xylM, xylB, ntnC, xylC, BALDH, AAO4, xylY, xylX, xylZ, benC, benA, benB, xylL, benD, xylE, xylG, praB, praC, cnbG, xylH, cnbF, xylI, praD, nbaG, amnE, xylF, xylJ, mhpD, cnbE, cmtF, todG, ahdF, todH, dmpG, xylK, mhpE, cmtG, todI, adhE, eutE, mhpF, ADH1, dmpF, cmtH

This is the pathway toluene degradation IV (aerobic) (via catechol)

Identifier: PWY-5178
Pathway class: Toluene Degradation
Sub-pathways: catechol degradation to 2-hydroxypentadienoate I; benzoate degradation I (aerobic); 2-hydroxypenta-2,4-dienoate degradation; catechol degradation to 2-hydroxypentadienoate II; toluene degradation to benzoate
Expected taxonomic range: Pseudomonadota
Key reactions: toluene monooxygenase; benzoate,NADH:oxygen oxidoreductase (1,2-hydroxylating); catechol 2,3-dioxygenase; catechol 2,3-dioxygenase
